PLEKHG2 (pleckstrin homology domain containing, family G (with RhoGef domain) member 2)
Signalling relations curated in SPIKE. Organism: Homo sapiens.

- Member of: GEFs (family)